CBF1 regulon (part 1 of 3)
Saccharomyces cerevisiae S288c, YEASTRACT+

Systematic name: YJR060W
Product: Cbf1p
Targets: 5241 genes: 931 with DNA binding evidence, 5074 with expression evidence, 764 with both
Sign: positive means that the factor raises the gene's expression

EMSA (direct evidence; Rouillon 2000, PMID 10637232). Strain S288c. Genes bound (1):
MET30

Chip-on-chip (direct evidence; Harbison 2004, PMID 15343339). Strain S288c. Condition: YPD medium; mid-log phase. Genes bound (1):
PSR1

ChIP-seq (direct evidence; Lavoie 2010, PMID 20231876). Strain S288c. Condition: YPD. Genes bound (5):
RPL2B, MET3, ATP7, YAP1, TYE7

EMSA (direct evidence; Cormier 2010, PMID 20392822). Strain in vitro. Condition: EMSAs with large DNA fragments. The 32P-labeled DNA fragments were incubated with 0, 50 and 200 ng of a recombinant derivative of Cbf1 containing the bHLH domain fused to a polyhistidine tag (hisCbf1 BD). Genes bound (1):
PDC6

ChIP (direct evidence; Cormier 2010, PMID 20392822). Strain W303. Condition: Isogenic strain expressing Myc-tagged Cbf1 was grown to early log phase in YPD medium and exposed to 0.5 mM Cd2+. Binding to PDC6 upstream region (from -455 to -306 relative to ATG). Genes bound (1):
PDC6

ChIP (direct evidence; Cormier 2010, PMID 20392822). Strain W303. Condition: Isogenic strain expressing Myc-tagged version of Cbf1 was grown to early log phase in YPD medium and exposed to 0.5mM Cd2+. Genes bound (4):
PDC6, MET17, MET2, MET16

ChIP (direct evidence; Shetty 2010, PMID 20935143). Strain S288c. Condition: Without Inositol and Cholin. Genes bound (2):
INO1, SNA3

DNA footprinting (direct evidence; Mellor 1990, PMID 2249662). Strain S288c. Condition: DMS treatment. Genes bound (1):
GAL2

ChIP (direct evidence; Aow 2013, PMID 23558744). Strain S288c. Condition: high phosphate. Genes bound (7):
PHO5, PHO89, PHM6, PHO8, VTC4, PHO84, VTC3

ChIP (direct evidence; Yan 2015, PMID 26082499). Strain S288c. Genes bound (1):
MOB1

EMSA (direct evidence; DeMille 2019, PMID 30381292). Strain BY4741. Condition: Synthetic minimal media. Genes bound (3):
LAC1, PSK1, ATP3

DNA footprinting (direct evidence; Kuras 1997, PMID 9171357). Strain S288c. Condition: in vitro. Genes bound (1):
MET16

Chip-on-chip (direct evidence; Lee 2002, PMID 12399584). Strain S288c. Condition: YPD medium; mid-log phase. Genes bound (85):
NHP6B, YBR090C, PCS60, YBR224W, YBR225W, ARO4, SPO23, MSH3, RAD59, RPN4, GPI19, THI74, YDR509W, IES6, AFG3, FCY21, YER091C-A, IES5, PUP3, PRS2, SWI4, DSE1, LPD1, YFR018C, PTR3,
MET10, RTG2, DAM1, SYF2, YCH1, ADE3, HSV2, SFB3, TRA1, SPL2, ARO9, RRT14, STH1, AVT7, SER33, MET28, YJL211C, PEX2, CBP1, SET2, ERG20, LCB3, NCA3, TDH2, MET3,
ACP1, DPH2, ATP7, LAC1, CAP1, YLL056C, YCT1, PSR1, COX17, DRS1, EMP46, GAL2, GEP5, RRN5, GID11, TAG1, IDP2, WSC2, POP3, CAF120, MET2, POP1, YNL095C, APP1, IDH1,
HUB1, HIR2, YNG1, SNC2, YOR376W, PGC1, SEC62, DRS2, REB1, YBR051W

Chip-on-chip (direct evidence; Harbison 2004, PMID 15343339). Strain S288c. Condition: SC medium; mid-log phase. Genes bound (281):
NHP6B, YBR090C, YBR144C, ADH5, PCS60, YBR224W, YBR225W, HIS7, ARO4, SPO23, YBR287W, YCR087C-A, ABP1, MSH3, CDC39, RDS1, EXP1, YFH1, BRE1, AHK1, RAD59, USO1, SLC1, LHP1, RPN4,
PTC1, CDC34, PST1, DOP1, SSY1, RVB1, HST4, CIA1, MSW1, SUR2, YDR396W, LRS4, CWC21, KRE2, GNP1, SMT3, APA2, CAB1, GLY1, YEL045C, IES6, GTA1, YEL025C, RIP1, AFG3,
SAH1, HIS1, FCY22, TDA2, VTC1, MET6, IES5, PUP3, RAD51, PRS2, UBC6, GLE2, SWI4, LSM4, BOI2, DSE1, RSP5, BMH1, RIM15, YFL032W, HAC1, EPL1, BUD27, LPD1, SMX2,
YFR018C, FAB1, MET10, QCR6, KGD4, RTG2, SPT16, COX4, MET13, SDS23, OLE1, GSC2, SCM4, ERG25, PAC10, YGR079W, SPT6, GTO1, CYS4, ELP2, ADE3, HSV2, AZR1, SMI1, BNS1,
PHO81, QCR10, YHR033W, SRB2, NCP1, KSP1, SAM35, GAR1, SFB3, TRA1, YHR112C, APE4, SPL2, ARO9, RRT14, STH1, RHO3, AVT7, SER33, YIL032C, ULP2, PAN1, MET28, YAP5, YJL211C,
CBP1, SWE1, MNN5, SET2, ERG20, QCR8, CIS3, SNA3, YJL150W, DAS1, MRS3, YJL119C, PHO86, UTP10, GSH1, LSB6, VTC4, TDH2, MET3, CBF1, SFC1, JHD2, DMO1, MET5, IML1,
HOM6, RPS4A, YJR146W, HMS2, ACP1, DPH2, ATP7, PUT3, LAC1, CAP1, RPS21A, YKR073C, YLL056C, YCT1, RAD5, RSC58, GAL2, SUL2, SLS1, PUT1, GID11, STM1, PCD1, ASP3-1, YLR156W,
ASP3-2, ASP3-3, ASP3-4, IDP2, PDR8, BOP2, YLR280C, RSO55, PUT7, HRI1, MET17, UTP21, VIP1, YML122C, GTR1, NDI1, YML119W, YML018C, PSP2, MSN2, RRB1, ICY1, YMR196W, VTI1, CIK1,
SKY1, GUA1, YMR253C, YMR254C, GFD1, ATM1, PSE1, WSC2, POP3, MET2, ATX1, CSL4, POP1, ADE12, NOP13, LEU4, MET4, YNL095C, APP1, EOS1, YDJ1, MTQ1, IDH1, NCE103, PHO91,
YNR014W, ABZ1, BRE5, PFK27, IZH4, PKH2, MET22, HIR2, CKB2, VHS3, YNG1, CYT1, NUP1, KTR1, YRR1, DDP1, VPH1, BUD7, YOR300W, YOR302W, CPA1, SNC2, PDR10, TYE7, YOR365C,
SCP1, HFI1, ATG41, ENV7, RVB2, FLC1, PGC1, HRR25, OYE3, DAP1, YPL068C, VTC3, CTF19, NOT5, RPL11A, PRE2, ARR2, ARR3, ACS1, FLC2, DRS2, LDS1, PSK1, CYS3, ATP3,
REB1, YBR051W, UBC4, BNA3, YLR157C-B, YLR157C-A

Chip-on-chip (direct evidence; Workman 2006, PMID 16709784). Strain S288c. Genes bound (62):
YBR090C, TIM12, RTC2, PCS60, MSH3, CDC39, GGC1, LRS4, GTA1, AFG3, PRS2, UBC6, SWI4, LSM4, LPD1, SMX2, GCN20, YFR018C, FAB1, MET10, RSC8, IRC5, RTG2, SOH1, SCS3,
FMP48, HSV2, AZR1, GAR1, AVT7, CBP1, SET2, ERG20, MRS3, NCA3, ASF1, TDH2, MET3, IBA57, RPS5, YLL056C, YCT1, PSR1, COX17, DRS1, IDP2, SKY1, GUA1, YNL095C, APP1,
IDH1, NCE103, ABZ1, MDY2, SHR5, HIR2, CKB2, RPT4, GCD1, LTE1, TIM54, DPI8

Chip-on-chip (direct evidence; Lavoie 2010, PMID 20231876). Strain S288c. Condition: YPD. Genes bound (673):
NHP6B, YBR090C, YBR113W, RAD16, TAF5, TDP1, HIS7, ARO4, SPO23, RCF3, RIB5, APE3, YBR287W, PDI1, YCL042W, GFD2, GRX1, LSB5, YCL001W-B, YCR001W, ADP1, PGK1, YCR018C-A, YCR087W, ABP1,
YCR090C, MSH3, CDC39, OCA4, GIT1, YCR099C, ADH7, RDS1, YDL242W, YDL241W, WHI4, HBT1, GDH2, PRR2, DLD2, GLT1, STE7, EXP1, YFH1, ATG20, TRM3, QRI7, RPN6, SRP14, UBX3,
RPS16B, BRE1, AHK1, RAD59, USO1, SLC1, LHP1, YDL023C, RPN4, OSH2, RPT2, PTC1, RMD1, NTH1, SOK1, TRP1, ATG31, SES1, YDR042C, NRG1, BAP3, HEM12, CDC34, PST1, MAK21,
YDR061W, IPT1, SNF11, YDR114C, MRX14, DOP1, PEX7, YDR149C, NUM1, STB3, SEC7, RVB1, HST4, NUP42, VHS1, MET32, CHL4, YAP6, SWM1, CIA1, MSW1, YDR278C, RNH202, MHR1, SUR2,
GIC2, SUM1, YDR338C, KEI1, YPR1, XRS2, COI1, RPP2B, YDR396W, NCB2, PDR15, GPI19, THI74, APT2, YDR442W, UTP6, CWC21, KRE2, SAM2, LPP1, SPG3, YDR509W, SMT3, EMI1, GRX2,
APA2, CAB1, YEL074W, YEL073C, RMD6, YEL045C, IES6, GTA1, YEL025C, NPP2, IRC22, MNN1, SPC25, GPA2, SAH1, ERG28, HOM3, PIC2, HIS1, FCY2, HMF1, PET117, FCY21, FCY22, GPP2,
THO1, VHR2, ICL1, TDA2, VTC1, RPS24A, YOS1, YER079W, YER091C-A, PUP3, RAD51, PRS2, UBC6, FLO8, SWI4, LSM4, BOI2, SPR6, YCK3, DSE1, RSP5, ECM32, BMH1, YER188W, AQY3,
RIM15, YFL032W, EPL1, BUD27, LPD1, SMX2, SEC4, VTC2, DEG1, FAB1, PTR3, MET10, QCR6, PHO4, SAP155, RMD8, KGD4, YFR054C, YFR056C, COS12, RTG2, HFM1, SIP2, SPT16, COX4,
TPN1, TIP20, HUL5, SEC27, SCS3, CDC20, SNF4, LIF1, PUS2, SDS23, OLE1, HEM2, ERG26, EAT1, IMO32, GSC2, SCM4, SPR3, ERG25, PAC10, YGR079W, CLB6, CLD1, DAM1, MEP1,
YGR127W, SYF2, YGR130C, NAT2, GTO1, CYS4, RTS3, MSM1, YGR201C, YCH1, ADE3, HSV2, AZR1, SMI1, BNS1, PHO81, YHB1, PFK1, PUP2, ENO1, SCW4, PXR1, YHL037C, SHU1, RPL14B,
OSH7, QCR10, MAS2, ERC1, NEL1, SRB2, NCP1, KSP1, SAM35, GAR1, YNG2, SFB3, TRA1, SBE22, YHR112C, APE4, ECM14, WSS1, SPL2, ARO9, THP2, MNL1, SCH9, PAN6, RRT14,
STH1, RPI1, RHO3, PRM5, HIS5, NUP159, PFK26, MOB1, AVT7, AIM19, SER33, SPO22, YIL032C, ULP2, YIL028W, EMC5, YKE4, VID28, PAN1, EGH1, YAP5, LYS1, NRE1, YIR042C, PEX2,
CBP1, SWE1, MNN5, SET2, ERG20, QCR8, CIS3, FAR1, FBP26, YJL152W, SNA3, TIM17, RPS21B, YJL135W, MRS3, YJL119C, YJL118W, NCA3, ASF1, UTP10, GSH1, LSB6, VTC4, PRE3, AVT1,
TDH2, APS2, PTK2, CBF1, RPL43B, RSM7, YJR114W, JHD2, DMO1, MET5, IML1, HOM6, RPS4A, YJR146W, DAL5, MNN4, PTK1, ACP1, DPH2, FAS1, EBP2, YKL162C, TGL1, CTK1, KTI12,
HAP4, FBA1, MPE1, PUT3, LAC1, CAP1, MET14, VPS1, FOX2, TOF2, DYN1, TRM2, RPS21A, BET3, MET1, YKR073C, AIM29, UBP11, SIR1, FLO10, YLL056C, YCT1, RIX7, YLL020C, SOF1,
PSR1, COX17, SPO75, ORC3, DNM1, YLR001C, EMP46, GAL2, GEP5, SUL2, YLR108C, AHP1, RKM5, YLR140W, RRN5, GID11, YLR149C-A, MAS1, TAG1, IDP2, IFH1, EST1, RCK2, YEF3, HAP1,
GSY2, PDR8, BOP2, YLR279W, YLR280C, ECM38, EXG1, HRI1, YLR302C, MET17, ACO1, SPH1, FKS1, LUG1, SEC61, YLR379W, IKI3, AFG2, UTP21, VIP1, YML122C, GTR1, NDI1, YML119W, VAN1,
OST6, YML018C, PSP2, YPT7, CDC5, MVP1, MSN2, CCS1, YMR082C, ADH3, NCW1, PKR1, JLP2, RIM11, YMR194C-A, ICY1, YMR196W, VTI1, CIK1, DML1, SKY1, GUA1, YMR254C, YMR290W-A, TDA1,
ATM1, YME2, PSE1, NIP1, FET4, YMR320W, THI12, AAD14, WSC2, POP3, MET2, ATX1, DSL1, SIP3, BNI4, CSL4, ELA1, URE2, POP1, ADE12, PPN2, YNL179C, RPS3, YNL174W, MDG1,
RIA1, MET4, RPS7B, YNL095C, APP1, EOS1, TPM1, RNH201, YDJ1, MTQ1, YNL043C, IDH1, NCE103, HRB1, DOM34, CIT1, YNR001W-A, PHO91, YNR014W, ABZ1, BRE5, POP2, AAD15, PFK27, MED7,
SHR5, IZH4, PKH2, MET22, CRT10, SPE2, SMC5, HTZ1, PLB3, RRP6, ALG6, CRS5, HMS1, HIR2, YNG1, CYT1, TCB1, YVC1, NUP1, KTR1, BAG7, ARP8, ATG40, PDR5, YRR1,
DDP1, SEY1, FYV12, MGM1, STE4, WTM2, WTM1, KIN4, VPH1, FSF1, MPD1, YOR289W, YOR292C, MBF1, BUD7, RAX1, YOR314W, YOR314W-A, FAA1, YOR318C, PMT3, SNC2, PDR10, YOR345C, YOR366W,
SCP1, YOR376W, ATF1, AMF1, SAM3, BBP1, HFI1, ATG41, RPL36B, ENV7, RVB2, FLC1, PGC1, YPL205C, HRR25, NAB3, GUP2, RTT10, CUP9, TRE1, OYE3, DAP1, PNG1, EEB1, SEC62,
HTC1, LCL1, LGE1, MNN9, YPL025C, VTC3, CTF19, HAT1, CIT3, RPA135, NTO1, ARP7, GLN1, VMA13, YPR064W, YPR071W, NOT5, MRL1, TEF1, ASA1, SUA7, RPL11A, PRE2, CUR1, KRE6,
MET16, NUT2, OPT2, YPR195C, YPR196W, ARR2, GDH3, ACS1, FLC2, CYC3, CDC19, DRS2, MAK16, FUN30, LDS1, PSK1, DEP1, CYS3, ERP2, SSA1, EFB1, TFC3, NUP60, YAT1, BNA4,
HOI1, BOI1, PRS4, YBL036C, POL12, YBL028C, NCL1, ACH1, RRN6, ECM15, NTH2, IPP1, YBR012C, MNN2, CPP1, CHS2, ATP3, REB1, REG2, MUM2, NRG2, ALG14, UBC4, TEC1, SRS2,
NUP82, BNA3, LOG1, PEP8, YJL052C-A, YDR169C-A, YDR246W-A, YER053C-A, YER188C-A, YGR146C-A, YGR240C-A, YIL046W-A, DPI8, RRT15, ERI1, YNL277W-A, YNL042W-B, YOL164W-A, YOR316C-A, YOR376W-A, COA2, SPO24, YLR157W-E

ChIP-exo (direct evidence; Holland 2019, PMID 30976803). Strain CEN.PK 113-5D. Condition: Cells were cultivated in chemostats in anaerobic glucose limited medium with a dilution rate of 0.1 h-1 at 30.C. Samples were collected after steady state was achieved for 48-60 h. Genes bound (329):
NHP6B, TIM12, ADH5, PCS60, HIS7, ARO4, PDI1, GLK1, GRX1, LSB5, ADP1, ABP1, MSH3, CDC39, WHI4, GDH2, DHH1, STE7, YFH1, ATG20, TRM3, RPN6, PMT1, SRP14, BRE1,
AHK1, RAD59, USO1, SLC1, LHP1, RPN4, PTC1, SOK1, TRP1, SES1, CDC34, PST1, IPT1, RAD55, PDS1, MRX14, DOP1, STB3, RVB1, HST4, VHS1, MET32, CHL4, CIA1, MSW1,
GIC2, YPR1, COI1, RPP2B, NCB2, APT2, PHO8, CWC21, KRE2, SAM2, GNP1, SMT3, EMI1, GRX2, APA2, CAB1, RMD6, GLY1, IES6, GTA1, RIP1, MNN1, AFG3, SPC25, ISC1,
RPN3, SAH1, HOM3, HIS1, HMF1, PET117, GPP2, VTC1, YOS1, MET6, IES5, PUP3, RAD51, PRS2, UBC6, GLE2, LSM4, BOI2, DSE1, RSP5, BMH1, RIM15, HAC1, EPL1, BUD27,
LPD1, SMX2, LOC1, FAB1, MET10, QCR6, KGD4, RTG2, SPT16, COX4, MET13, PYC1, SDS23, ERG26, GSC2, SCM4, PAC10, DAM1, GTO1, CYS4, ELP2, YCH1, ADE3, HSV2, SMI1,
BNS1, PHO81, CBP2, MUP3, STE20, SHU1, MRP4, OSH7, QCR10, NCP1, PCL5, SAM35, GAR1, SFB3, TRA1, YHR112C, APE4, ARO9, MTG2, STH1, RHO3, PFK26, MOB1, AVT7, SER33,
SYG1, MET30, BCY1, ULP2, PAN1, EGH1, MET28, YAP5, CBP1, SWE1, MNN5, ERG20, CIS3, SNA3, DAS1, LCB3, MRS3, PHO86, NCA3, UTP10, GSH1, LSB6, VTC4, AVT1, TDH2,
MET3, APS2, PTK2, SFC1, RSM7, ATP2, MET5, IML1, HOM6, HMS2, ACP1, DPH2, CTK1, MAE1, ATP7, PUT3, CAP1, MET14, RPS21A, BET3, MET1, SIS2, AIM29, UBP11, SKG1,
SIR1, PSR1, COX17, DRS1, SUL2, YLR108C, AHP1, GID11, STM1, MAS1, IDP2, GSY2, EXG1, HRI1, MET17, UTP21, VIP1, PHO84, GTR1, NDI1, YML018C, PSP2, YAP1, MSN2, ADH3,
RRB1, VTI1, CIK1, SKY1, GUA1, GFD1, URA10, ATM1, PSE1, WSC2, POP3, MET2, ATX1, CSL4, PDR16, POP1, ADE12, NOP13, MET4, APP1, RNH201, YDJ1, MTQ1, IDH1, NCE103,
CIT1, PHO91, HUB1, ABZ1, PFK27, SHR5, PKH2, MET22, SMC5, RRP6, ALG6, HIR2, CKB2, VHS3, YNG1, CYT1, TCB1, YVC1, NUP1, KTR1, PDR5, YRR1, DDP1, RPS30B, SER1,
WTM1, VPH1, MBF1, BUD7, COT1, SNC2, PDR10, SCP1, ATF1, HFI1, ATG41, ENV7, RVB2, FLC1, PGC1, HRR25, NAB3, OYE3, RRD2, PNG1, SEC62, NOG1, MNN9, VTC3, CTF19,
CIT3, NOT5, RPL11A, PRE2, MET16, NUT2, GDH3, ACS1, FLC2, DRS2, PSK1, CYS3, SSA1, EFB1, TFC3, BOI1, PRS4, YBL036C, YBL028C, ACH1, MNN2, CPP1, ATP3, REB1, UBC4,
BNA3, TIM54, ERI1, CMC4

ChIP-exo (direct evidence; Holland 2019, PMID 30976803). Strain CEN.PK 113-5D. Condition: Cells were cultivated in chemostats in ethanol limited medium with a dilution rate of 0.1 h-1 at 30.C. Samples were collected after steady state was achieved for 48-60 h. Genes bound (479):
NHP6B, TIM12, PBY1, HSL7, CKS1, ADH5, PGI1, MET8, PCS60, HIS7, ARO4, PHO89, PDI1, GLK1, GRX1, LSB5, CIT2, ADY2, ADP1, PGK1, PHO87, PWP2, ABP1, MSH3, CDC39,
WHI4, GDH2, ASF2, SEC31, DHH1, STE7, YFH1, ATG20, TRM3, RPN6, PMT1, SRP14, RPS16B, MRK1, BRE1, AHK1, RAD59, USO1, SLC1, LHP1, BSC1, GPM2, RPN4, PTC1, SOK1,
TRP1, KCS1, SES1, RSM10, CDC34, PST1, IPT1, RAD55, PDS1, MRX14, DOP1, STB3, RVB1, HST4, UME6, MSS4, CRF1, VHS1, MET32, CHL4, CIA1, MSW1, PHM6, GIC2, RAD34,
YPR1, RGA2, COI1, RPP2B, NCB2, URH1, APT2, PRP3, PHO8, CWC21, KRE2, SAM2, LPP1, GNP1, SMT3, EMI1, GRX2, APA2, CAB1, RMD6, DLD3, GLY1, IES6, GTA1, RIP1,
MNN1, AFG3, SPC25, ISC1, RPN3, SAH1, HOM3, HIS1, HMF1, PET117, GPP2, VTC1, YOS1, MET6, IES5, PUP3, RAD51, PRS2, UBC6, GLE2, LSM4, BOI2, DSE1, RSP5, SAK1,
BMH1, YPT1, TUB2, RIM15, HAC1, EPL1, BUD27, LPD1, SMX2, CDC4, VTC2, GSY1, FAB1, MET10, QCR6, KGD4, HXK1, RTG2, SPT16, COX4, STR3, MET13, SNF4, PYC1, SDS23,
MIG1, CWH41, THG1, GSC2, TAM41, SCM4, PAC10, PDC6, DAM1, NAT2, GTO1, CYS4, PDX1, PMT6, ELP2, YCH1, ADE3, HSV2, SMI1, BNS1, PHO81, KEL2, PFK1, SCW4, CBP2,
MUP3, STE20, SHU1, MRP4, OSH7, QCR10, NEL1, NCP1, PCL5, SAM35, GAR1, TRA1, YHR112C, APE4, ECM14, NSG1, WSS1, ARO9, MTG2, FMO1, PAN6, STH1, RHO3, PFK26, MOB1,
AVT7, AIM19, SER33, SYG1, MET30, BCY1, ULP2, PAN1, EGH1, PRI1, MSL1, MET28, YAP5, LYS1, CBP1, SWE1, MNN5, ERG20, CIS3, SNA3, DAS1, TIM17, LCB3, MRS3, PHO86,
NCA3, UTP10, GSH1, LSB6, VTC4, AVT1, POL31, TDH2, MET3, ILV3, CYC1, APS2, PTK2, AIM24, RSM7, ATP2, MET5, IML1, HOM6, HMS2, ACP1, DPH2, KKQ8, CTK1, CAB3,
MDH1, FBA1, TMA19, MAE1, ATP7, PUT3, CAP1, MET14, SPO14, DAL80, RPS21A, BET3, MET1, SIS2, AIM29, UBP11, SKG1, SIR1, SPA2, DPS1, SOF1, PSR1, COX17, DRS1, LOT6,
RPS0B, SUL2, YLR108C, AHP1, TIS11, RKM5, GID11, STM1, MAS1, UPS2, APS1, IDP2, YEF3, GSY2, EXG1, HRI1, MET17, SFH1, TAL1, IKI3, SWC7, DUS3, SFP1, DUS4, UTP21,
VIP1, MAG2, DIF1, CAR2, RPL6B, GAB1, PHO84, GTR1, NDI1, CYB2, SUR7, YML018C, PSP2, YAP1, MSN2, MCM1, FET3, SEN15, RIM9, ADH3, NPL6, RRB1, MRPL24, VTI1, CIK1,
DML1, SKY1, GUA1, GFD1, URA10, TDA1, ATM1, PSE1, WSC2, POP3, MET2, ORC5, ATX1, ZWF1, NAR1, LAP3, CSL4, PDR16, SQS1, ATG4, POP1, ADE12, NOP13, PGA2, MET4,
RPS7B, APP1, EOS1, RNH201, RPL16B, AQR1, YDJ1, MTQ1, IDH1, NCE103, CIT1, PHO91, ARE2, HUB1, ABZ1, SOL1, PFK27, SHR5, PKH2, MDM20, MET22, SMC5, RPB11, SIN3, RRP6,
ALG6, AHC1, HST3, HIR2, CKB2, VHS3, YNG1, CYT1, TCB1, YVC1, NUP1, KTR1, PDR5, YRR1, DDP1, RPS30B, SER1, STE4, WTM1, DGA1, VPH1, MPD1, MBF1, BUD7, CPA1,
COT1, FAA1, SNC2, PDR10, PYK2, PUT4, SCP1, ATF1, KEL3, FUM1, HFI1, ATG41, ENV7, RVB2, FLC1, PGC1, HRR25, NAB3, OYE3, RRD2, UME1, PNG1, SEC62, NOG1, LEE1,
KTR6, OAZ1, MNN9, SKS1, VTC3, CTF19, CIT3, EAF3, YME1, THP3, MCM16, NOT5, OPY2, RPL11A, PRE2, RGC1, MET16, NUT2, BSP1, GDH3, BDH1, ACS1, FLC2, PTA1, ERV46,
DRS2, PSK1, CYS3, SSA1, EFB1, TFC3, YAT1, PHO11, TEL1, BOI1, PRS4, COR1, YBL036C, YBL028C, ACH1, HTA2, HTB2, MNN2, CPP1, ATP3, REB1, TAT1, ALG14, UBC4, BNA3,
TIM54, TDH1, ERI1, CMC4

ChIP-exo (direct evidence; Holland 2019, PMID 30976803). Strain CEN.PK 113-5D. Condition: Cells were cultivated in chemostats in nitrogen limited medium with a dilution rate of 0.1 h-1 at 30.C. Samples were collected after steady state was achieved for 48-60 h. Genes bound (456):
NHP6B, TIM12, PBY1, HSL7, CKS1, ADH5, PGI1, MET8, PCS60, HIS7, ARO4, PHO89, PDI1, GLK1, GRX1, LSB5, CIT2, ADY2, ADP1, PGK1, PHO87, PWP2, ABP1, MSH3, CDC39,
WHI4, GDH2, ASF2, SEC31, DHH1, STE7, YFH1, ATG20, TRM3, RPN6, PMT1, SRP14, RPS16B, MRK1, BRE1, AHK1, RAD59, USO1, SLC1, LHP1, BSC1, GPM2, RPN4, PTC1, SOK1,
TRP1, KCS1, SES1, RSM10, CDC34, PST1, IPT1, RAD55, PDS1, MRX14, DOP1, STB3, RVB1, HST4, UME6, MSS4, UPC2, CRF1, VHS1, MET32, CHL4, CIA1, MSW1, PHM6, GIC2,
RAD34, YPR1, RGA2, COI1, RPP2B, NCB2, URH1, APT2, PRP3, PHO8, CWC21, KRE2, SAM2, LPP1, GNP1, SMT3, EMI1, GRX2, APA2, CAB1, RMD6, DLD3, GLY1, IES6, GTA1,
RIP1, MNN1, AFG3, SPC25, ISC1, RPN3, SAH1, HOM3, HIS1, HMF1, PET117, GPP2, VTC1, YOS1, MET6, IES5, PUP3, RAD51, PRS2, UBC6, GLE2, LSM4, BOI2, DSE1, RSP5,
SAK1, BMH1, YPT1, TUB2, RIM15, HAC1, EPL1, BUD27, LPD1, SMX2, CDC4, VTC2, FAB1, MET10, QCR6, KGD4, HXK1, RTG2, SPT16, COX4, MET13, SNF4, PYC1, SDS23, MIG1,
CWH41, THG1, GSC2, TAM41, SCM4, PAC10, PDC6, DAM1, NAT2, GTO1, CYS4, PMT6, ELP2, YCH1, ADE3, HSV2, SMI1, BNS1, PHO81, KEL2, PFK1, SCW4, CBP2, MUP3, STE20,
SHU1, MRP4, OSH7, QCR10, NCP1, PCL5, SAM35, GAR1, TRA1, YHR112C, APE4, ECM14, NSG1, WSS1, ARO9, MTG2, FMO1, PAN6, STH1, RHO3, PFK26, MOB1, AVT7, SER33, SYG1,
MET30, BCY1, ULP2, PAN1, EGH1, MET28, YAP5, LYS1, CBP1, SWE1, MNN5, ERG20, CIS3, SNA3, DAS1, TIM17, LCB3, MRS3, PHO86, NCA3, UTP10, GSH1, LSB6, VTC4, AVT1,
POL31, TDH2, MET3, CYC1, APS2, PTK2, AIM24, RSM7, ATP2, MET5, IML1, HOM6, HMS2, ACP1, DPH2, CTK1, CAB3, MDH1, FBA1, TMA19, MAE1, ATP7, PUT3, CAP1, MET14,
SPO14, DAL80, RPS21A, BET3, MET1, SIS2, AIM29, UBP11, SKG1, SIR1, SPA2, DPS1, SOF1, PSR1, COX17, DRS1, RPS0B, SUL2, YLR108C, AHP1, TIS11, RKM5, GID11, STM1, MAS1,
UPS2, APS1, IDP2, YEF3, GSY2, EXG1, HRI1, MET17, SFH1, TAL1, IKI3, SWC7, DUS3, SFP1, DUS4, UTP21, VIP1, RPL6B, PHO84, GTR1, NDI1, CYB2, SUR7, YML018C, PSP2,
YAP1, MSN2, RIM9, ADH3, NPL6, RRB1, MRPL24, VTI1, CIK1, DML1, SKY1, GUA1, GFD1, URA10, TDA1, ATM1, PSE1, WSC2, POP3, MET2, ATX1, ZWF1, NAR1, LAP3, CSL4,
PDR16, SQS1, ATG4, POP1, ADE12, NOP13, PGA2, MET4, RPS7B, APP1, EOS1, RNH201, RPL16B, AQR1, YDJ1, MTQ1, YIP3, IDH1, NCE103, CIT1, PHO91, ARE2, HUB1, ABZ1, SOL1,
PFK27, SHR5, PKH2, MET22, SMC5, RRP6, ALG6, AUS1, AHC1, HST3, HIR2, CKB2, VHS3, YNG1, CYT1, TCB1, YVC1, NUP1, KTR1, PDR5, YRR1, DDP1, RPS30B, SER1, STE4,
WTM1, VPH1, MPD1, MBF1, BUD7, CPA1, COT1, FAA1, SNC2, PDR10, PYK2, PUT4, SCP1, ATF1, KEL3, FUM1, HFI1, ATG41, ENV7, RVB2, FLC1, PGC1, HRR25, NAB3, OYE3,
RRD2, PNG1, SEC62, NOG1, KTR6, OAZ1, MNN9, SKS1, VTC3, CTF19, CIT3, EAF3, YME1, THP3, MCM16, NOT5, RPL11A, PRE2, RGC1, MET16, NUT2, BSP1, GDH3, BDH1, ACS1,
FLC2, PTA1, ERV46, CDC19, DRS2, PSK1, CYS3, SSA1, EFB1, TFC3, YAT1, PHO11, TEL1, BOI1, PRS4, YBL036C, YBL028C, ACH1, HTA2, HTB2, MNN2, CPP1, ATP3, REB1, ALG14,
UBC4, BNA3, TIM54, TDH1, ERI1, CMC4

ChIP-exo (direct evidence; Holland 2019, PMID 30976803). Strain CEN.PK 113-5D. Condition: Cells were cultivated in chemostats in respiratory glucose limited medium with a dilution rate of 0.1 h-1 at 30.C. Samples were collected after steady state was achieved for 48-60 h. Genes bound (456):
NHP6B, TIM12, PBY1, HSL7, CKS1, ADH5, PGI1, MET8, PCS60, HIS7, ARO4, PHO89, PDI1, GLK1, GRX1, LSB5, CIT2, ADY2, ADP1, PGK1, PHO87, PWP2, ABP1, MSH3, CDC39,
WHI4, GDH2, ASF2, SEC31, DHH1, STE7, YFH1, ATG20, TRM3, RPN6, PMT1, SRP14, RPS16B, MRK1, BRE1, AHK1, RAD59, USO1, SLC1, LHP1, BSC1, GPM2, RPN4, PTC1, SOK1,
TRP1, KCS1, SES1, RSM10, CDC34, PST1, IPT1, RAD55, PDS1, MRX14, DOP1, STB3, RVB1, HST4, UME6, MSS4, UPC2, CRF1, VHS1, MET32, CHL4, CIA1, MSW1, PHM6, GIC2,
RAD34, YPR1, RGA2, COI1, RPP2B, NCB2, URH1, APT2, PRP3, PHO8, CWC21, KRE2, SAM2, LPP1, GNP1, SMT3, EMI1, GRX2, APA2, CAB1, RMD6, DLD3, GLY1, IES6, GTA1,
RIP1, MNN1, AFG3, SPC25, ISC1, RPN3, SAH1, HOM3, HIS1, HMF1, PET117, GPP2, VTC1, YOS1, MET6, IES5, PUP3, RAD51, PRS2, UBC6, GLE2, LSM4, BOI2, DSE1, RSP5,
SAK1, BMH1, YPT1, TUB2, RIM15, HAC1, EPL1, BUD27, LPD1, SMX2, CDC4, VTC2, FAB1, MET10, QCR6, KGD4, HXK1, RTG2, SPT16, COX4, MET13, SNF4, PYC1, SDS23, MIG1,
CWH41, THG1, GSC2, TAM41, SCM4, PAC10, PDC6, DAM1, NAT2, GTO1, CYS4, PMT6, ELP2, YCH1, ADE3, HSV2, SMI1, BNS1, PHO81, KEL2, PFK1, SCW4, CBP2, MUP3, STE20,
SHU1, MRP4, OSH7, QCR10, NCP1, PCL5, SAM35, GAR1, TRA1, YHR112C, APE4, ECM14, NSG1, WSS1, ARO9, MTG2, FMO1, PAN6, STH1, RHO3, PFK26, MOB1, AVT7, SER33, SYG1,
MET30, BCY1, ULP2, PAN1, EGH1, MET28, YAP5, LYS1, CBP1, SWE1, MNN5, ERG20, CIS3, SNA3, DAS1, TIM17, LCB3, MRS3, PHO86, NCA3, UTP10, GSH1, LSB6, VTC4, AVT1,
POL31, TDH2, MET3, CYC1, APS2, PTK2, AIM24, RSM7, ATP2, MET5, IML1, HOM6, HMS2, ACP1, DPH2, CTK1, CAB3, MDH1, FBA1, TMA19, MAE1, ATP7, PUT3, CAP1, MET14,
SPO14, DAL80, RPS21A, BET3, MET1, SIS2, AIM29, UBP11, SKG1, SIR1, SPA2, DPS1, SOF1, PSR1, COX17, DRS1, RPS0B, SUL2, YLR108C, AHP1, TIS11, RKM5, GID11, STM1, MAS1,
UPS2, APS1, IDP2, YEF3, GSY2, EXG1, HRI1, MET17, SFH1, TAL1, IKI3, SWC7, DUS3, SFP1, DUS4, UTP21, VIP1, RPL6B, PHO84, GTR1, NDI1, CYB2, SUR7, YML018C, PSP2,
YAP1, MSN2, RIM9, ADH3, NPL6, RRB1, MRPL24, VTI1, CIK1, DML1, SKY1, GUA1, GFD1, URA10, TDA1, ATM1, PSE1, WSC2, POP3, MET2, ATX1, ZWF1, NAR1, LAP3, CSL4,
PDR16, SQS1, ATG4, POP1, ADE12, NOP13, PGA2, MET4, RPS7B, APP1, EOS1, RNH201, RPL16B, AQR1, YDJ1, MTQ1, YIP3, IDH1, NCE103, CIT1, PHO91, ARE2, HUB1, ABZ1, SOL1,
PFK27, SHR5, PKH2, MET22, SMC5, RRP6, ALG6, AUS1, AHC1, HST3, HIR2, CKB2, VHS3, YNG1, CYT1, TCB1, YVC1, NUP1, KTR1, PDR5, YRR1, DDP1, RPS30B, SER1, STE4,
WTM1, VPH1, MPD1, MBF1, BUD7, CPA1, COT1, FAA1, SNC2, PDR10, PYK2, PUT4, SCP1, ATF1, KEL3, FUM1, HFI1, ATG41, ENV7, RVB2, FLC1, PGC1, HRR25, NAB3, OYE3,
RRD2, PNG1, SEC62, NOG1, KTR6, OAZ1, MNN9, SKS1, VTC3, CTF19, CIT3, EAF3, YME1, THP3, MCM16, NOT5, RPL11A, PRE2, RGC1, MET16, NUT2, BSP1, GDH3, BDH1, ACS1,
FLC2, PTA1, ERV46, CDC19, DRS2, PSK1, CYS3, SSA1, EFB1, TFC3, YAT1, PHO11, TEL1, BOI1, PRS4, YBL036C, YBL028C, ACH1, HTA2, HTB2, MNN2, CPP1, ATP3, REB1, ALG14,
UBC4, BNA3, TIM54, TDH1, ERI1, CMC4

ChIP-exo (direct evidence; Rossi 2021, PMID 33692541). Strain BY4741. Condition: YPD medium, 25.C. Genes bound (193):
FLO9, NHP6B, YBR090C, TIM12, TDP1, SPO23, YCL042W, GLK1, SRD1, YCR087C-A, ABP1, BRE1, AHK1, RAD59, RPN4, ENA5, ENA2, YDR061W, IPT1, YDR114C, MRX14, DOP1, COI1, RPP2B, NCB2,
PDR15, GPI19, THI74, SMT3, RMD6, GLY1, IES6, GTA1, YEL025C, RIP1, AFG3, SPC25, SAH1, FCY21, FCY22, YOS1, IES5, PUP3, PRS2, UBC6, LSM4, RSP5, RIM15, HAC1, LPD1,
SMX2, FAB1, MET10, QCR6, PHO4, SCS3, MET13, PUS2, PYC1, EFM5, IMO32, SCM4, ERG25, DAM1, SYF2, YCH1, ADE3, HSV2, SMI1, SHU1, YHL005C, MRP4, OSH7, QCR10, ERC1,
